Pathway figure: Intracellular signaling mechanism triggered by CSPG present in the glial scar
Paper: Sugar Glues for Broken Neurons. Vimal P. Swarup, et al. Biomol Concepts. ;4(3):233-257. PMC4180676, F3

Caption: Intracellular signaling mechanism triggered by CSPG present in the glial scar. CSPG receptors are thought to be present in axons although their molecular identity is not well established. Recent studies have shown that CSPG can interact with leukocyte common antigen-related phosphatase, Nogo, or EGF receptors and lead to growth inhibition.(–) RhoA activation eventually leads to actin depolymerization and the growth cone retraction. RhoA activation has also been shown to be associated with PKC pathway and epidermal growth factor receptor phosphorylation (EGFR) in calcium dependent manner.(, ) However, the process of calcium influx leading to PKC activation or EGFR activation is not well defined. Dashed arrows suggest that mediators of the represented process are yet to be identified.
